Reprogramming of arginine Metabolism in renal cancer
Metabolic Reprogramming in Renal Cancer: Events of a Metabolic Disease. Samik Chakraborty, et al. Biochim Biophys Acta Rev Cancer. ;1876(1):188559-188559. PMC8349779, F4

Arginine metabolism in cancer cells involves both urea cycle and TCA cycle. Normal cells synthesize arginine from citrulline through the urea cycle. Argininosuccinate synthase-1 (ASS1), the enzyme responsible for arginine synthesis in the urea cycle, is often downregulated in RCC. Thus, renal cancer cells are heavily dependent on external arginine supply for growth and survival. Through the synthesis of Fumarate from Arginosuccinate, an intermediate in the urea cycle, Arginine can enter through TCA cycle; however, this pathway is often downregulated in RCC cells due to lack of arginine synthesis and decreased ASS1 expression. The metabolites are depicted by squares and enzymes or transporters are denoted by ovals in the figures. Red arrows: Decrease in activity. Abbreviations: OCT, ornithine carbamoyl transferase.
